RHEA:24873: phosphoserine phosphatase

Enzyme classification: EC 3.1.3.3, phosphoserine phosphatase
Equation: O-phospho-D-serine + H2O = D-serine + phosphate
Left side:
- O-phospho-D-serine [O-phosphonatooxy-D-serine(2−)]: CHEBI:58680; formula C3H6NO6P, charge -2; SMILES [NH3+][C@H](COP(=O)([O-])[O-])C(=O)[O-]
- H2O [water]: CHEBI:15377; formula H2O, charge 0; SMILES O
Right side:
- D-serine [D-serine zwitterion]: CHEBI:35247; formula C3H7NO3, charge 0; SMILES [NH3+][C@H](CO)C(=O)[O-]
- phosphate [hydrogenphosphate]: CHEBI:43474; formula HO4P, charge -2; SMILES O=P([O-])([O-])O
Reaction SMILES (left to right): [NH3+][C@H](COP(=O)([O-])[O-])C(=O)[O-].[H]O[H]>>[NH3+][C@H](CO)C(=O)[O-].O=P([O-])([O-])O
Status: approved, chemically balanced.
Cross-references: MetaCyc PSERPHOSPHA-RXN; KEGG R02853

Enzymes curated in Swiss-Prot (40 proteins, 33 organisms):
- Albidiferax ferrireducens (strain ATCC BAA-621 / DSM 15236 / T118) (Rhodoferax ferrireducens): serB, Phosphoserine phosphatase (Q21YU0; experimental; PMID:25848029)
- Arabidopsis thaliana (Mouse-ear cress): IPSP, Metal-independent phosphoserine phosphatase (F4KI56; experimental; PMID:22337887); PSP, Phosphoserine phosphatase, chloroplastic (O82796)
- Bacillus subtilis (strain 168): rsbP, Phosphoserine phosphatase RsbP (O07014); rsbX, Phosphoserine phosphatase RsbX (P17906); rsbU, Phosphoserine phosphatase RsbU (P40399); serB, Phosphoserine phosphatase (P94512; physiological direction left-to-right; curator inference; PMID:28189581); araL, Sugar-phosphatase AraL (P94526; experimental; PMID:25848029)
- Campylobacter jejuni subsp. doylei (strain ATCC BAA-1458 / RM4099 / 269.97): serB, Phosphoserine phosphatase (A7H590; experimental; PMID:25848029)
- Hydrogenobacter thermophilus (strain DSM 6534 / IAM 12695 / TK-6): pspA, Phosphoserine phosphatase 1 (D3DFG8; experimental; PMID:22337887); pspB, Putative phosphoserine phosphatase 2 (D3DFP8)
- Idiomarina loihiensis (strain ATCC BAA-735 / DSM 15497 / L2-TR): serB_2, Phosphoserine phosphatase (Q5QXU4; experimental; PMID:25848029)
- Lactococcus lactis subsp. lactis (strain IL1403) (Streptococcus lactis): serB, Phosphoserine phosphatase (Q9CHW3; experimental; PMID:25848029)
- Methanocaldococcus jannaschii (strain ATCC 43067 / DSM 2661 / JAL-1 / JCM 10045 / NBRC 100440) (Methanococcus jannaschii): MJ1594, Phosphoserine phosphatase (Q58989; experimental; PMID:11438683, PMID:12051918)
- Mycobacterium tuberculosis (strain ATCC 25618 / H37Rv): serB2, Phosphoserine phosphatase SerB2 (O53289; experimental; PMID:25037224, PMID:25521849); serB1, Phosphoserine phosphatase SerB1 (P9WGJ3; curator inference; PMID:25037224)
- Polaromonas sp. (strain JS666 / ATCC BAA-500): serB, Phosphoserine phosphatase (Q12A06; experimental; PMID:25848029)
- Pseudomonas aeruginosa (strain ATCC 15692 / DSM 22644 / CIP 104116 / JCM 14847 / LMG 12228 / 1C / PRS 101 / PAO1): thrH, Phosphoserine phosphatase ThrH (Q9I2Y2; experimental; PMID:14699121)
- Pseudomonas syringae pv. tomato (strain ATCC BAA-871 / DC3000): PSPTO_2281, Phosphoserine phosphatase (Q883R9; experimental; PMID:25848029)
- Streptococcus thermophilus (strain ATCC BAA-250 / LMG 18311): serB, Phosphoserine phosphatase (Q5M3B3; experimental; PMID:25848029)
- Streptomyces coelicolor (strain ATCC BAA-471 / A3(2) / M145): SCO1808, Phosphoserine phosphatase (Q9S281; experimental; PMID:25848029)
- Thermus thermophilus (strain ATCC BAA-163 / DSM 7039 / HB27): TT_C1695, Phosphoserine phosphatase (Q72H00; physiological direction left-to-right; experimental; PMID:30430741)
- Vibrio cholerae serotype O1 (strain ATCC 39315 / El Tor Inaba N16961): VC_2345, Phosphoserine phosphatase (Q9KPM2; experimental; PMID:25848029)
- Wolinella succinogenes (strain ATCC 29543 / DSM 1740 / CCUG 13145 / JCM 31913 / LMG 7466 / NCTC 11488 / FDC 602W) (Vibrio succinogenes): SERB, Phosphoserine phosphatase (Q7M7U5; experimental; PMID:25848029)
- Archaeoglobus fulgidus (strain ATCC 49558 / DSM 4304 / JCM 9628 / NBRC 100126 / VC-16): AF_2138, Phosphoserine phosphatase (O28142)
- Bos taurus (Bovine): PSPH, Phosphoserine phosphatase (Q2KHU0; physiological direction left-to-right; by similarity)
- Dictyostelium discoideum (Social amoeba): vps29, Vacuolar protein sorting-associated protein 29 (Q54IF7)
- Drosophila melanogaster (Fruit fly): aay, Phosphoserine phosphatase (Q9VSY6)
- Escherichia coli (strain K12): serB, Phosphoserine phosphatase (P0AGB0)
- Escherichia coli O157:H7: serB, Phosphoserine phosphatase (P0AGB1)
- Haemophilus influenzae (strain ATCC 51907 / DSM 11121 / KW20 / Rd): serB, Phosphoserine phosphatase (P44997)
- Halobacterium salinarum (strain ATCC 29341 / DSM 671 / R1): serB, Phosphoserine phosphatase (B0R7U7)
- Homo sapiens (Human): PSPH, Phosphoserine phosphatase (P78330; physiological direction left-to-right; curator inference; PMID:1965857)
- Mus musculus (Mouse): Psph, Phosphoserine phosphatase (Q99LS3; physiological direction left-to-right; by similarity)
- Mycobacterium avium (strain 104): serB, Phosphoserine phosphatase (A0QJI1)
- Pongo abelii (Sumatran orangutan) (Pongo pygmaeus abelii): PSPH, Phosphoserine phosphatase (Q5RB83; physiological direction left-to-right; by similarity)
- Rattus norvegicus (Rat): Psph, Phosphoserine phosphatase (Q5M819; physiological direction left-to-right; by similarity)
- Saccharomyces cerevisiae (strain ATCC 204508 / S288c) (Baker's yeast): SER2, Phosphoserine phosphatase (P42941)
- Schizosaccharomyces pombe (strain 972 / ATCC 24843) (Fission yeast): SPBC3H7.07c, Probable phosphoserine phosphatase (O74382)
- Shigella flexneri: serB, Phosphoserine phosphatase (P0AGB2)

Literature: PMID:16990279, PMID:25521849, PMID:10196182, PMID:22337887, PMID:12213811, PMID:30430741, PMID:15291819, PMID:15580268, PMID:12051918, PMID:12777757, PMID:25037224, PMID:25848029, PMID:11438683, PMID:14699121
